# Listeria phage recombination exonuclease
KEGG ortholog K27467

Functional classification:
  KEGG Orthology (KO) > Not Included in Pathway or Brite > Unclassified: genetic information processing > Viral proteins
